 biosynthetic gene cluster from Fusarium graminearum F15 (MIBiG BGC0002938)

Organism: Fusarium graminearum F15 (NCBI taxon 5518)
Biosynthetic class: terpene, Sesquiterpene (precursor FPP; synthases BAC22117.1)
Locus: AB060689.1, positions 2800-27800. Evidence linking the locus to the compound: Heterologous expression [doi:10.1016/S0014-5793(03)00208-4]
Annotation: completeness partial, quality high, entry retired (Missing compound name).

References: doi:10.1016/S0014-5793(03)00208-4